Coenzyme A biosynthesis in Syntrophus aciditrophicus (strain SB)

Class: Cofactor biosynthesis

Sub-pathway: CoA from (R)-pantothenate
Step 1 of 5: Type III pantothenate kinase, gene coaX (SYNAS_19400), UniProt Q2LUQ6, EC 2.7.1.33
  (R)-pantothenate + ATP = (R)-4'-phosphopantothenate + ADP + H(+) [RHEA:16373]
  Cofactors: NH4(+), K(+)
  Location: Cytoplasm
  Evidence for the pathway: by sequence model
Step 4 of 5: Phosphopantetheine adenylyltransferase, gene coaD (SYNAS_15980), UniProt Q2LTS1, EC 2.7.7.3
  (R)-4'-phosphopantetheine + ATP + H(+) = 3'-dephospho-CoA + diphosphate [RHEA:19801]
  Cofactors: Mg(2+)
  Location: Cytoplasm
  Function: Reversibly transfers an adenylyl group from ATP to 4'-phosphopantetheine, yielding dephospho-CoA (dPCoA) and pyrophosphate.
  Evidence for the pathway: by sequence model
Step 5 of 5: Dephospho-CoA kinase, gene coaE (SYNAS_19310), UniProt Q2LUP6, EC 2.7.1.24
  3'-dephospho-CoA + ATP = ADP + CoA + H(+) [RHEA:18245]
  Location: Cytoplasm
  Evidence for the pathway: by sequence model
